Anthranilate <=> 2-Formaminobenzoylacetate
KEGG reaction R00991

## Equation
Anthranilate <=> 2-Formaminobenzoylacetate

## Compounds
  Anthranilate (C00108, C7H7NO2)
  2-Formaminobenzoylacetate (C05835, C10H9NO4)

## Substrate-product pairs
  Anthranilate / 2-Formaminobenzoylacetate (RC02312)

## Pathways
  Tryptophan metabolism (map00380)

## Comment
  incomplete reaction
  multi-step reaction
